# SAN1 regulon (part 2 of 2)

Organism: Saccharomyces cerevisiae S288c
Source: YEASTRACT+
Targets: 2539 genes: 0 with DNA binding evidence, 2539 with expression evidence, 0 with both
Sign: positive means that the factor raises the gene's expression

SNR68, SNR70, YBR012W-B, YNL054W-B, YNCE0028C, RDT1, RDN5-2, RDN5-3

RNA-seq analysis - TF Over-expression vs WT (indirect evidence; Cromie 2017, PMID 28673928). Strain F45. Condition: Yeast cultures were grown in synthetic (SM) or rich (YP) medium to OD 600 of 1.0. Genes negatively regulated (1256):
NHP6B, YBR090C, TIM12, PHO5, RXT2, MMS4, FES1, EXO84, SIF2, SND3, AIM3, CMD1, YSA1, RAD16, MUD1, CBP6, TPS1, ATG14, YBR138C, BMT2, ARA1, RPB5, CNS1, YSY6, ARL1,
POP7, SSE2, SMP1, YPC1, AIM4, TAF5, BEM1, DER1, COS111, LDH1, MET8, ATG12, YBR225W, SWC5, ERT1, YBR242W, ISW1, RRT2, ENP1, MTC4, POP4, RGD1, MIC12, YPT10, SDH8,
UBX7, PAF1, SAF1, SNF5, BSD2, KRR1, PEX34, KAR4, PBN1, APA1, PDI1, GID7, GRX1, STE50, RRP7, YCP4, RVS161, ADY2, CTO1, HTL1, RBK1, BUD5, MATALPHA2, RAD18, TRX3,
CSM1, ABP1, CDC50, OCA4, GIT1, ADH7, GYP7, MFG1, PTP1, NOP6, NHP2, RTN2, MRPL11, TRM8, ASF2, UGX2, SAS10, LDB17, YDL144C, RDI1, STF1, RPP1B, PCL2, YDL124W, IWR1,
YDL114W, ATG20, TMA17, MSS2, PHO2, BUG1, RPN6, LUC7, NDE2, MRK1, RXT3, BRE1, UBC9, RPS29B, NPC2, PUS9, GPD1, RPN4, CDC7, YDL012C, GRX6, YDL009C, APC11, RPT2, NHP10,
NTH1, YRB1, RCR2, RAD57, MAF1, FAL1, NSI1, NRG1, DET1, CDC34, AIM7, OCA6, FMP16, PAA1, SNF11, PPH3, SHU2, VPS41, RRP8, AFR1, SSS1, RRP1, UBC13, BMH2, TMA64,
MTC5, FIN1, SWI5, CTH1, GIR2, ENT5, RPA14, YDR157W, ACL4, STB3, HSP42, PLP1, ATC1, CAB5, CBS2, MSS4, YDR209C, AHA1, MFB1, YDR222W, PEX5, TRS23, HSP78, RTT103, MHR1,
BFR2, SRB7, PIB1, SWA2, TIM11, RQC1, MRX8, FCF1, GGA1, EAF1, BCP1, SEM1, CDC40, XRS2, ATO3, MUS81, IAT4, NCB2, MRP20, RRP17, CAD1, DYN2, LRS4, UTP6, HEH2,
TFB3, MFA1, STP1, SNM1, VPS60, PKH1, IZH1, PUF6, SMT3, EMI1, GRX2, EMI2, RBA50, HSP31, IRC4, PRB1, SOM1, GDA1, YEF1, CYC7, RAD23, MTC7, SNU13, EAF5, GTT3,
NOP16, NUG1, TIR1, PRE1, SBH2, GPA2, PRO3, GAL83, SMB1, YPT31, EDC2, PHM8, HVG1, GLN3, MXR1, SAH1, ERG28, SPO73, SAP1, CAJ1, PIC2, RPL34A, THO1, ICL1, RGI1,
MOT2, VTC1, YER079W, GET2, PTC2, IES5, TSC11, UBC6, SSA4, RTT105, SCS2, NSA2, VFA1, RPS26B, YER138W-A, UBP5, LSM5, SPT15, UBP3, OXA1, BUR6, SPT2, GCG1, BCK2, TOG1,
PUG1, THI5, AQY3, ALR2, SWP82, LAM5, YPT1, MOB2, GAT1, GNA1, IES1, AUA1, WWM1, SPB4, DEG1, LOC1, YPI1, RPN11, CMK1, GSY1, FAB1, QCR6, YFR035C, CDC26, ERJ5,
HXK1, VEL1, ADH4, RMR1, RAI1, HAP2, EDC1, MDM34, KIP3, RPS26A, GTS1, ATG1, ROK1, CUP2, RAD54, SUT1, RCK1, ARI1, PCL10, ITC1, CDC20, NSA1, YGL108C, MLC1, ARC1,
YGK1, NBP35, LIF1, MMS2, MPC1, AFT1, NPY1, RAD6, PRM8, TIF4632, RPT6, ALG13, RIM8, RNA15, DST1, YGL039W, PNC1, MIG1, HOP2, AGA2, CGR1, BIL2, SCL1, RPN14, ERG26,
EFM5, TFG2, PRP18, ECT1, STF2, SNU71, VMA7, DPC29, THG1, MSP1, POP6, KSS1, MTE1, SCM4, MCO32, YGR054W, RSC1, LST7, GID10, UPF3, PAC10, YGR079W, TWF1, SLX9, PRP31,
DBF2, RRP46, ASK10, GTF1, NOP7, YGR127W, SYF2, YGR130C, PEX4, PRE9, LSB1, VPS62, BTN2, ECL1, GPC1, GTO1, RTS3, GTR2, CLC1, RBG2, CBP4, XKS1, SKI6, PCT1, MVB12,
TRX2, YGR210C, ZPR1, SLI1, RTA1, HSV2, BNS1, YHB1, YGR237C, KEL2, MPC3, CPD1, SOL4, RIE1, NOP19, PUP2, RAD2, YGR266W, HUA1, EFG1, RNH70, SCW4, PXR1, UPA1, YHL041W,
SBP1, AIM17, APM2, MRP4, HSE1, OSH7, LEU5, TCD1, TIM10, STP2, DIA4, ARD1, YSC83, THR1, SLT2, VMA10, DOG2, DOG1, FSH1, CIC1, CUP1-2, FYV4, PCL5, NOP10, PPE1,
NMD2, LRP1, SAM35, RTC3, RPF1, HXT1, PAL2, SBE22, GRE3, CDC12, DMA1, IGO2, WSS1, YHR138C, RPL42B, SPO12, LIN1, REC104, PEX18, MPC2, OYE2, EGD2, NVJ1, SKN7, CRG1,
SOA1, BNR1, AIM20, TPM2, RRT14, SIM1, POG1, RPI1, PRM5, COX5B, MOB1, SLM1, BMT5, FIS1, ARC15, RGI2, VHR1, MMF1, GVP36, CST6, CAP2, ULP2, TIM44, FAF1, TIR3,
DOT5, EST3, AIM21, STS1, YAP5, FLO11, INA22, HYR1, PRP21, MBB1, RPL39, SWI3, TOH1, ASG7, HAL5, TPK1, CIS3, INO1, RPA34, SFH5, ROQ1, IRC9, YAK1, RPB4, MTC1,
ALB1, GZF3, IME2, LSB6, CHS6, MAD3, CYR1, COX16, SUI2, CAL4, TMA22, ESS1, REC107, SSC1, TAH11, ANB1, ISY1, RAD7, YJR056C, PTK2, CBF1, MNN14, YAE1, RFC2, EAF6,
TMH11, STE18, GRR1, FIP1, SFC1, YUH1, AIM25, TDA4, EFM3, IPA1, DAN1, FRE2, YRA2, ADD66, EAP1, MIA40, SDS22, CNB1, HYM1, FAT3, MTR2, COY1, SNU114, EBP2, ELF1,
RCN1, GPM1, NNR2, MRP8, RCI50, MYO3, PGM1, SRP21, DGR2, SBA1, GFA1, APE1, UTP11, CWP2, YJU2, MBR1, CAB3, RRP14, SMY1, MUD2, YKL063C, SFK1, CSE4, MMO1, PHD1,
AIM26, UGP1, TCD2, SKA1, CDC16, ATP7, ARC19, UFD4, MRT4, CAP1, SFT1, DID4, MET14, PAP1, MEH1, TOF2, IRS4, VPS51, RPC37, SET3, DID2, YKR045C, GLG1, KTR2, TFA2,
DRE2, SIS2, AIM29, YKR075C, VPS501, OMA1, TGL4, PXL1, SRL3, ESL2, UBP11, FLO10, YLL056C, YLL053C, COF1, FPS1, ATG10, UBI4, FRA1, HSP104, SSA2, YEH1, RLP24, TEN1, PML1,
SNF7, SED5, NFG1, TRX1, FCF2, IES3, OSW2, PER33, FYV7, BUD20, SIC1, GIS3, HRT3, ICT1, APC9, REX3, YLR108C, AHP1, CCW12, MSL5, TML25, YPS3, YLR126C, DCN1, ACE2,
USB1, TIS11, RKM5, SMD3, STM1, RNH203, PUS5, UPS2, DPH5, IDP2, RFX1, YLR177W, TFS1, RPL37A, MMR1, NCW2, ATG38, CPR6, COA4, MSC3, RSA3, UCC1, YLR225C, FAR10, SYM1,
NDL1, YLR255C, YLR257W, LCB5, VPS63, YPT6, DCS1, ECI1, GCD7, GSP1, YHC1, ECM38, UBC12, CWC24, TMA10, CIS1, YLR358C, CCW14, DUS3, BER1, PUN1, VPS36, ATG23, LSM3, RPL6B,
FPR4, ERO1, ERG13, TUB3, GTR1, YML119W, TAF8, YML108W, PML39, SEC65, TSL1, UFO1, ALO1, ATP18, CFF1, FPR3, RPL6A, TEM1, CYB2, SRC1, RAD52, ERG6, MVP1, ADI1, HXT2,
RSF1, HOF1, YET2, SEN15, KAR5, AVO2, MOT3, ABF2, VPS20, NAM7, YMR084W, YMR085W, SEG1, YMR090W, MTG1, PGM2, MED11, MGR3, PKR1, EPO1, ERG29, GAT2, PSO2, SIP5, YMR141C,
TIF34, YIM1, CVM1, HLJ1, ALD3, ALD2, DDR48, FPY1, CTL1, SSO2, ADD37, RTP1, HSC82, SGS1, GYL1, VTI1, RAD14, MGL2, DML1, CEF1, FSH2, RNH1, TAF9, DFG5, RNT1,
ADG3, COA6, GAD1, GTO3, HOR7, YMR253C, GFD1, TPS3, YMR262W, YMR265C, ZDS1, GPI12, NGL2, LIP1, YME2, SCW10, GLC8, TGL3, DIA1, YMR316C-A, THI12, PFS2, KRI1, MSB3, CUS2,
HCH1, GOR1, IST1, LTO1, RTC4, MRPL17, VPS75, CWC25, SUI1, ATG2, LAP3, YNL234W, CSL4, PDR16, ELA1, JJJ1, ATG4, RRG9, MER1, YNL208W, RTT106, YNL193W, CHS1, RHO5, MDG1,
FMP41, ASI2, IGO1, NSG2, GIM3, INN1, PGA2, LSM7, FYV6, TOM70, DMA2, DBP2, CYB5, NOP15, MIC27, RAS2, PHO23, RPS7B, APP1, YNL092W, NST1, TPM1, NIS1, IMP4, FKH2,
YDJ1, MTQ1, GCD10, YNL058C, OCA2, SNI445, BDP1, CRZ1, PBI2, SIS1, LST8, RLP7, DOM34, VPS27, ATG3, CSE2, RCF2, ARE2, MPP6, CPR8, ZNG1, SSK2, ARC35, ZRG17, MVD1,
AGA1, TRM112, MSO1, ESF2, YNR068C, BSC5, CSS3, CDC33, MED7, HRT1, YOL131W, YGK3, RPL25, HRP1, RRI2, MSN1, PAP2, SKM1, MDY2, ZEO1, INO4, COQ3, ATG34, ATG19, SDH5,
NUF2, PSK2, NTG2, NOP12, RPS15, PRE6, OPI10, SIL1, YOL029C, YAP7, CMK2, IRC10, YOL014W, MDM12, COQ10, YSP3, UTP23, TSR3, SGT2, ROD1, YOR019W, HSP10, STI1, HMS1, PEP12,
CUE5, WHI2, IRC23, STD1, ETT1, TMC1, NOB1, ASE1, LPL1, SLD7, CKA2, YOR062C, MSA1, GYP1, BUD21, WHI5, VPS21, TMA46, YOR097C, RAS1, VAM3, RGS2, PFY1, LEO1, IAH1,
VPS17, BAG7, PNO1, SPP2, ATG40, PDR5, ISN1, PUP1, DDP1, MED4, HEM15, SYC1, DCI1, GSP2, TOA1, MCA1, BFR1, NOC2, PTP2, RPB10, AIM41, RCN2, DSC3, WTM1, DFR1,
ESA1, CLP1, TMA16, RPT4, DSE3, HRK1, CAF20, YOR283W, RRP36, MPD1, YOR289W, SNF2, YOR296W, MUM3, MBF1, BIL1, RRG7, SFG1, FAA1, SNC2, YOR338W, TYE7, PYK2, TFB6, HAP5,
NDD1, RDR1, FRE3, FIT2, YOR385W, PHR1, YOR387C, YOR389W, YPL278C, YPL277C, CUB1, APM1, ATG41, YPL247C, IQG1, HSP82, YAR1, SUI3, NSL1, SSO1, YPL229W, PUS1, HRR25, AFT2, CSM4,
RSA1, CBC2, DAP1, MEX67, MRX4, MLH3, SVS1, PET20, AIM44, PRM4, RRD2, PRP46, ATG5, PXA1, NOP53, FRK1, SPP1, TAF14, RNY1, IDI1, DPC25, SSE1, RLM1, YPL088W, MUK1,
YPL068C, CWC27, PDR12, LCL1, LGE1, OAZ1, ELC1, ULP1, MRPS16, RQC2, AEP3, LSP1, ULA1, HAL1, SUT2, CMR3, EAF3, CCL1, YOP1, NTO1, ERV2, RPL43A, YPR064W, ROX1, NOT5,
OPY2, YPR084W, ASA1, RDS3, SYT1, PRE2, ISR1, YTH1, MRD1, YLH47, SCD6, SPN1, MSS18, RRP15, NOC4, YPR148C, SUE1, URN1, MAY24, PIN3, CUR1, RHO1, MRP2, BSP1, YPR172W,
VPS4, CSA1, AOS1, SMX3, RPO26, RPC82, QCR2, HPA2, SNR83, SNR87, ECM1, CDC19, FUN19, SNC1, FRT2, MAK16, NTG1, SYN8, DEP1, CYS3, SWC3, FUN14, SSA1, EFB1, SWH1,
YAR066W, YAR068W, ROX3, SCS22, MAP2, TEL1, HOI1, KTI11, YBL071C, YBL055C, SEC17, APL3, RIB1, YBL029C-A, YBL029W, YBL028C, RRN10, RER2, GPI18, RCR1, MNN2, ETR1, RKM3, PDX3, REG2,
RFS1, PRP6, MRX18, MUM2, YBR062C, NRG2, TIP1, HSP26, RPG1, UBC4, TEC1, SIP4, TAX4, DLS1, IKS1, LOG1, RTT101, MHP1, LOH1, SNX4, TAD2, KAR2, HCA4, BET4, MAD2,
ECM19, COQ21, YCL012C, YDR003W-A, YDR034C-C, YFL041W-A, SNR17A, SNR190, RUF5-2, LSO2, YGR240C-A, CMI7, DPI8, MCO6, LSO1, DPA10, YLR361C-A, YSF3, GIP2, YOR192C-A, YOR343W-A, SPO24, MNC1, 15S_RRNa, 21S_RRNa,
SNR3, SNR37, SNR42, SNR57, SNR62, SNR76, SNR78, SUS1, YDR261W-A, YDR261W-B, YGR161W-A, YGR161W-B, YNCP0008C, YNCO0016W, YNCK0010W, RPR1, SCR1, MIN6, ADF1, ICR1, PWR1, FMP49, YER145C-A, DPC13, YIL105W-A,
YPR145C-A, RUF5-1, YHR054C-B, YHR052C-B, YMR008C-A, YJR107C-A

RNA-seq analysis - TF Over-expression vs WT (indirect evidence; Cromie 2017, PMID 28673928). Strain F45. Condition: 4 days of growth on YPD (with 2% glucose plus G418 to maintain plasmid selection) plates at 30 °C. Transcription factor gene overexpression. Genes negatively regulated (1256):
NHP6B, YBR090C, TIM12, PHO5, RXT2, MMS4, FES1, EXO84, SIF2, SND3, AIM3, CMD1, YSA1, RAD16, MUD1, CBP6, TPS1, ATG14, YBR138C, BMT2, ARA1, RPB5, CNS1, YSY6, ARL1,
POP7, SSE2, SMP1, YPC1, AIM4, TAF5, BEM1, DER1, COS111, LDH1, MET8, ATG12, YBR225W, SWC5, ERT1, YBR242W, ISW1, RRT2, ENP1, MTC4, POP4, RGD1, MIC12, YPT10, SDH8,
UBX7, PAF1, SAF1, SNF5, BSD2, KRR1, PEX34, KAR4, PBN1, APA1, PDI1, GID7, GRX1, STE50, RRP7, YCP4, RVS161, ADY2, CTO1, HTL1, RBK1, BUD5, MATALPHA2, RAD18, TRX3,
CSM1, ABP1, CDC50, OCA4, GIT1, ADH7, GYP7, MFG1, PTP1, NOP6, NHP2, RTN2, MRPL11, TRM8, ASF2, UGX2, SAS10, LDB17, YDL144C, RDI1, STF1, RPP1B, PCL2, YDL124W, IWR1,
YDL114W, ATG20, TMA17, MSS2, PHO2, BUG1, RPN6, LUC7, NDE2, MRK1, RXT3, BRE1, UBC9, RPS29B, NPC2, PUS9, GPD1, RPN4, CDC7, YDL012C, GRX6, YDL009C, APC11, RPT2, NHP10,
NTH1, YRB1, RCR2, RAD57, MAF1, FAL1, NSI1, NRG1, DET1, CDC34, AIM7, OCA6, FMP16, PAA1, SNF11, PPH3, SHU2, VPS41, RRP8, AFR1, SSS1, RRP1, UBC13, BMH2, TMA64,
MTC5, FIN1, SWI5, CTH1, GIR2, ENT5, RPA14, YDR157W, ACL4, STB3, HSP42, PLP1, ATC1, CAB5, CBS2, MSS4, YDR209C, AHA1, MFB1, YDR222W, PEX5, TRS23, HSP78, RTT103, MHR1,
BFR2, SRB7, PIB1, SWA2, TIM11, RQC1, MRX8, FCF1, GGA1, EAF1, BCP1, SEM1, CDC40, XRS2, ATO3, MUS81, IAT4, NCB2, MRP20, RRP17, CAD1, DYN2, LRS4, UTP6, HEH2,
TFB3, MFA1, STP1, SNM1, VPS60, PKH1, IZH1, PUF6, SMT3, EMI1, GRX2, EMI2, RBA50, HSP31, IRC4, PRB1, SOM1, GDA1, YEF1, CYC7, RAD23, MTC7, SNU13, EAF5, GTT3,
NOP16, NUG1, TIR1, PRE1, SBH2, GPA2, PRO3, GAL83, SMB1, YPT31, EDC2, PHM8, HVG1, GLN3, MXR1, SAH1, ERG28, SPO73, SAP1, CAJ1, PIC2, RPL34A, THO1, ICL1, RGI1,
MOT2, VTC1, YER079W, GET2, PTC2, IES5, TSC11, UBC6, SSA4, RTT105, SCS2, NSA2, VFA1, RPS26B, YER138W-A, UBP5, LSM5, SPT15, UBP3, OXA1, BUR6, SPT2, GCG1, BCK2, TOG1,
PUG1, THI5, AQY3, ALR2, SWP82, LAM5, YPT1, MOB2, GAT1, GNA1, IES1, AUA1, WWM1, SPB4, DEG1, LOC1, YPI1, RPN11, CMK1, GSY1, FAB1, QCR6, YFR035C, CDC26, ERJ5,
HXK1, VEL1, ADH4, RMR1, RAI1, HAP2, EDC1, MDM34, KIP3, RPS26A, GTS1, ATG1, ROK1, CUP2, RAD54, SUT1, RCK1, ARI1, PCL10, ITC1, CDC20, NSA1, YGL108C, MLC1, ARC1,
YGK1, NBP35, LIF1, MMS2, MPC1, AFT1, NPY1, RAD6, PRM8, TIF4632, RPT6, ALG13, RIM8, RNA15, DST1, YGL039W, PNC1, MIG1, HOP2, AGA2, CGR1, BIL2, SCL1, RPN14, ERG26,
EFM5, TFG2, PRP18, ECT1, STF2, SNU71, VMA7, DPC29, THG1, MSP1, POP6, KSS1, MTE1, SCM4, MCO32, YGR054W, RSC1, LST7, GID10, UPF3, PAC10, YGR079W, TWF1, SLX9, PRP31,
DBF2, RRP46, ASK10, GTF1, NOP7, YGR127W, SYF2, YGR130C, PEX4, PRE9, LSB1, VPS62, BTN2, ECL1, GPC1, GTO1, RTS3, GTR2, CLC1, RBG2, CBP4, XKS1, SKI6, PCT1, MVB12,
TRX2, YGR210C, ZPR1, SLI1, RTA1, HSV2, BNS1, YHB1, YGR237C, KEL2, MPC3, CPD1, SOL4, RIE1, NOP19, PUP2, RAD2, YGR266W, HUA1, EFG1, RNH70, SCW4, PXR1, UPA1, YHL041W,
SBP1, AIM17, APM2, MRP4, HSE1, OSH7, LEU5, TCD1, TIM10, STP2, DIA4, ARD1, YSC83, THR1, SLT2, VMA10, DOG2, DOG1, FSH1, CIC1, CUP1-2, FYV4, PCL5, NOP10, PPE1,
NMD2, LRP1, SAM35, RTC3, RPF1, HXT1, PAL2, SBE22, GRE3, CDC12, DMA1, IGO2, WSS1, YHR138C, RPL42B, SPO12, LIN1, REC104, PEX18, MPC2, OYE2, EGD2, NVJ1, SKN7, CRG1,
SOA1, BNR1, AIM20, TPM2, RRT14, SIM1, POG1, RPI1, PRM5, COX5B, MOB1, SLM1, BMT5, FIS1, ARC15, RGI2, VHR1, MMF1, GVP36, CST6, CAP2, ULP2, TIM44, FAF1, TIR3,
DOT5, EST3, AIM21, STS1, YAP5, FLO11, INA22, HYR1, PRP21, MBB1, RPL39, SWI3, TOH1, ASG7, HAL5, TPK1, CIS3, INO1, RPA34, SFH5, ROQ1, IRC9, YAK1, RPB4, MTC1,
ALB1, GZF3, IME2, LSB6, CHS6, MAD3, CYR1, COX16, SUI2, CAL4, TMA22, ESS1, REC107, SSC1, TAH11, ANB1, ISY1, RAD7, YJR056C, PTK2, CBF1, MNN14, YAE1, RFC2, EAF6,
TMH11, STE18, GRR1, FIP1, SFC1, YUH1, AIM25, TDA4, EFM3, IPA1, DAN1, FRE2, YRA2, ADD66, EAP1, MIA40, SDS22, CNB1, HYM1, FAT3, MTR2, COY1, SNU114, EBP2, ELF1,
RCN1, GPM1, NNR2, MRP8, RCI50, MYO3, PGM1, SRP21, DGR2, SBA1, GFA1, APE1, UTP11, CWP2, YJU2, MBR1, CAB3, RRP14, SMY1, MUD2, YKL063C, SFK1, CSE4, MMO1, PHD1,
AIM26, UGP1, TCD2, SKA1, CDC16, ATP7, ARC19, UFD4, MRT4, CAP1, SFT1, DID4, MET14, PAP1, MEH1, TOF2, IRS4, VPS51, RPC37, SET3, DID2, YKR045C, GLG1, KTR2, TFA2,
DRE2, SIS2, AIM29, YKR075C, VPS501, OMA1, TGL4, PXL1, SRL3, ESL2, UBP11, FLO10, YLL056C, YLL053C, COF1, FPS1, ATG10, UBI4, FRA1, HSP104, SSA2, YEH1, RLP24, TEN1, PML1,
SNF7, SED5, NFG1, TRX1, FCF2, IES3, OSW2, PER33, FYV7, BUD20, SIC1, GIS3, HRT3, ICT1, APC9, REX3, YLR108C, AHP1, CCW12, MSL5, TML25, YPS3, YLR126C, DCN1, ACE2,
USB1, TIS11, RKM5, SMD3, STM1, RNH203, PUS5, UPS2, DPH5, IDP2, RFX1, YLR177W, TFS1, RPL37A, MMR1, NCW2, ATG38, CPR6, COA4, MSC3, RSA3, UCC1, YLR225C, FAR10, SYM1,
NDL1, YLR255C, YLR257W, LCB5, VPS63, YPT6, DCS1, ECI1, GCD7, GSP1, YHC1, ECM38, UBC12, CWC24, TMA10, CIS1, YLR358C, CCW14, DUS3, BER1, PUN1, VPS36, ATG23, LSM3, RPL6B,
FPR4, ERO1, ERG13, TUB3, GTR1, YML119W, TAF8, YML108W, PML39, SEC65, TSL1, UFO1, ALO1, ATP18, CFF1, FPR3, RPL6A, TEM1, CYB2, SRC1, RAD52, ERG6, MVP1, ADI1, HXT2,
RSF1, HOF1, YET2, SEN15, KAR5, AVO2, MOT3, ABF2, VPS20, NAM7, YMR084W, YMR085W, SEG1, YMR090W, MTG1, PGM2, MED11, MGR3, PKR1, EPO1, ERG29, GAT2, PSO2, SIP5, YMR141C,
TIF34, YIM1, CVM1, HLJ1, ALD3, ALD2, DDR48, FPY1, CTL1, SSO2, ADD37, RTP1, HSC82, SGS1, GYL1, VTI1, RAD14, MGL2, DML1, CEF1, FSH2, RNH1, TAF9, DFG5, RNT1,
ADG3, COA6, GAD1, GTO3, HOR7, YMR253C, GFD1, TPS3, YMR262W, YMR265C, ZDS1, GPI12, NGL2, LIP1, YME2, SCW10, GLC8, TGL3, DIA1, YMR316C-A, THI12, PFS2, KRI1, MSB3, CUS2,
HCH1, GOR1, IST1, LTO1, RTC4, MRPL17, VPS75, CWC25, SUI1, ATG2, LAP3, YNL234W, CSL4, PDR16, ELA1, JJJ1, ATG4, RRG9, MER1, YNL208W, RTT106, YNL193W, CHS1, RHO5, MDG1,
FMP41, ASI2, IGO1, NSG2, GIM3, INN1, PGA2, LSM7, FYV6, TOM70, DMA2, DBP2, CYB5, NOP15, MIC27, RAS2, PHO23, RPS7B, APP1, YNL092W, NST1, TPM1, NIS1, IMP4, FKH2,
YDJ1, MTQ1, GCD10, YNL058C, OCA2, SNI445, BDP1, CRZ1, PBI2, SIS1, LST8, RLP7, DOM34, VPS27, ATG3, CSE2, RCF2, ARE2, MPP6, CPR8, ZNG1, SSK2, ARC35, ZRG17, MVD1,
AGA1, TRM112, MSO1, ESF2, YNR068C, BSC5, CSS3, CDC33, MED7, HRT1, YOL131W, YGK3, RPL25, HRP1, RRI2, MSN1, PAP2, SKM1, MDY2, ZEO1, INO4, COQ3, ATG34, ATG19, SDH5,
NUF2, PSK2, NTG2, NOP12, RPS15, PRE6, OPI10, SIL1, YOL029C, YAP7, CMK2, IRC10, YOL014W, MDM12, COQ10, YSP3, UTP23, TSR3, SGT2, ROD1, YOR019W, HSP10, STI1, HMS1, PEP12,
CUE5, WHI2, IRC23, STD1, ETT1, TMC1, NOB1, ASE1, LPL1, SLD7, CKA2, YOR062C, MSA1, GYP1, BUD21, WHI5, VPS21, TMA46, YOR097C, RAS1, VAM3, RGS2, PFY1, LEO1, IAH1,
VPS17, BAG7, PNO1, SPP2, ATG40, PDR5, ISN1, PUP1, DDP1, MED4, HEM15, SYC1, DCI1, GSP2, TOA1, MCA1, BFR1, NOC2, PTP2, RPB10, AIM41, RCN2, DSC3, WTM1, DFR1,
ESA1, CLP1, TMA16, RPT4, DSE3, HRK1, CAF20, YOR283W, RRP36, MPD1, YOR289W, SNF2, YOR296W, MUM3, MBF1, BIL1, RRG7, SFG1, FAA1, SNC2, YOR338W, TYE7, PYK2, TFB6, HAP5,
NDD1, RDR1, FRE3, FIT2, YOR385W, PHR1, YOR387C, YOR389W, YPL278C, YPL277C, CUB1, APM1, ATG41, YPL247C, IQG1, HSP82, YAR1, SUI3, NSL1, SSO1, YPL229W, PUS1, HRR25, AFT2, CSM4,
RSA1, CBC2, DAP1, MEX67, MRX4, MLH3, SVS1, PET20, AIM44, PRM4, RRD2, PRP46, ATG5, PXA1, NOP53, FRK1, SPP1, TAF14, RNY1, IDI1, DPC25, SSE1, RLM1, YPL088W, MUK1,
YPL068C, CWC27, PDR12, LCL1, LGE1, OAZ1, ELC1, ULP1, MRPS16, RQC2, AEP3, LSP1, ULA1, HAL1, SUT2, CMR3, EAF3, CCL1, YOP1, NTO1, ERV2, RPL43A, YPR064W, ROX1, NOT5,
OPY2, YPR084W, ASA1, RDS3, SYT1, PRE2, ISR1, YTH1, MRD1, YLH47, SCD6, SPN1, MSS18, RRP15, NOC4, YPR148C, SUE1, URN1, MAY24, PIN3, CUR1, RHO1, MRP2, BSP1, YPR172W,
VPS4, CSA1, AOS1, SMX3, RPO26, RPC82, QCR2, HPA2, SNR83, SNR87, ECM1, CDC19, FUN19, SNC1, FRT2, MAK16, NTG1, SYN8, DEP1, CYS3, SWC3, FUN14, SSA1, EFB1, SWH1,
YAR066W, YAR068W, ROX3, SCS22, MAP2, TEL1, HOI1, KTI11, YBL071C, YBL055C, SEC17, APL3, RIB1, YBL029C-A, YBL029W, YBL028C, RRN10, RER2, GPI18, RCR1, MNN2, ETR1, RKM3, PDX3, REG2,
RFS1, PRP6, MRX18, MUM2, YBR062C, NRG2, TIP1, HSP26, RPG1, UBC4, TEC1, SIP4, TAX4, DLS1, IKS1, LOG1, RTT101, MHP1, LOH1, SNX4, TAD2, KAR2, HCA4, BET4, MAD2,
ECM19, COQ21, YCL012C, YDR003W-A, YDR034C-C, YFL041W-A, SNR17A, SNR190, RUF5-2, LSO2, YGR240C-A, CMI7, DPI8, MCO6, LSO1, DPA10, YLR361C-A, YSF3, GIP2, YOR192C-A, YOR343W-A, SPO24, MNC1, 15S_RRNa, 21S_RRNa,
SNR3, SNR37, SNR42, SNR57, SNR62, SNR76, SNR78, SUS1, YDR261W-A, YDR261W-B, YGR161W-A, YGR161W-B, YNCP0008C, YNCO0016W, YNCK0010W, RPR1, SCR1, MIN6, ADF1, ICR1, PWR1, FMP49, YER145C-A, DPC13, YIL105W-A,
YPR145C-A, RUF5-1, YHR054C-B, YHR052C-B, YMR008C-A, YJR107C-A

Systematic name: YDR143C
Product: ubiquitin-protein ligase SAN1
